(2E)-docosenoyl-CoA (cpd24271) in ModelSEED biochemistry

formula C43H72N7O17P3S, charge -4, mass 1087.0; SMILES CCCCCCCCCCCCCCCCCCC/C=C/C(=O)SCCNC(=O)CCNC(=O)[C@H](O)C(C)(C)COP(=O)([O-])OP(=O)([O-])OC[C@H]1O[C@@H](n2cnc3c(N)ncnc32)[C@H](O)[C@@H]1OP(=O)([O-])[O-]; InChIKey KRTIFNFQCJTGMV-DYAVHEMFSA-J

Synonyms: (E)-2-docosenoyl-CoA(4-); (E)-2-docosenoyl-coenzyme A(4-); 3'-phosphonatoadenosine 5'-{3-[(3R)-4-({3-[(2-{[(2E)-docos-2-enoyl]sulfanyl}ethyl)amino]-3-oxopropyl}amino)-3-hydroxy-2,2-dimethyl-4-oxobutyl] diphosphate}; trans-2,3-dihydro-docosenoyl-CoA; trans-docos-2-enoyl-CoA; trans-2-docosenoyl-coenzyme A(4-)

MetaCyc CPD-14281; ChEBI 74692

Formed in:
- (3R)-3-hydroxy-behenoyl-CoA <=> H2O + (2E)-docosenoyl-CoA (rxn22098, EC 4.2.1.-, 4.2.1.119)
- O2 + Behenoyl-CoA => H2O2 + (2E)-docosenoyl-CoA (rxn35686, EC 1.3.3.6)
- H+ + Behenoyl-CoA + oxidized [electron-transfer flavoprotein] <=> Reduced electron-transferring flavoprotein + (2E)-docosenoyl-CoA (rxn52425)
Consumed in:
- NADPH + H+ + (2E)-docosenoyl-CoA => NADP + Behenoyl-CoA (rxn19044, EC 1.3.1.-)